Enzyme: 8-demethyl-8-alpha-L-rhamnosyltetracenomycin-C 2'-O-methyltransferase
EC 2.1.1.305
Class: Transferases > Transferring one-carbon groups > Methyltransferases
Systematic name: S-adenosyl-L-methionine:8-demethyl-8-alpha-L-rhamnosyltetracenomycin-C 2'-O-methyltransferase
Also called: ElmMI

[Reaction]
* S-adenosyl-L-methionine + 8-demethyl-8-alpha-L-rhamnosyltetracenomycin C = S-adenosyl-L-homocysteine + 8-demethyl-8-(2-O-methyl-alpha-L-rhamnosyl)tetracenomycin C

[Reactions in KEGG]
* S-Adenosyl-L-methionine + 8-Demethyl-8-alpha-L-rhamnosyltetracenomycin C <=> S-Adenosyl-L-homocysteine + 8-Demethyl-8-(2-O-methyl-alpha-L-rhamnosyl)tetracenomycin C (R10956)

[Substrates]
* S-adenosyl-L-methionine; 8-demethyl-8-alpha-L-rhamnosyltetracenomycin C

[Products]
* S-adenosyl-L-homocysteine; 8-demethyl-8-(2-O-methyl-alpha-L-rhamnosyl)tetracenomycin C

[Pathways]
* Biosynthesis of type II polyketide products (map01057)
* Metabolic pathways (map01100)
* Biosynthesis of secondary metabolites (map01110)

[Comment]
* The enzyme from the bacterium Streptomyces olivaceus is involved in the biosynthesis of the polyketide elloramycin.

[Orthologs]
* 8-demethyl-8-alpha-L-rhamnosyltetracenomycin-C 2'-O-methyltransferase (elmMI, K19567)

[History]
* EC 2.1.1.305 created 2014

[References]
* Patallo EP et al. Deoxysugar methylation during biosynthesis of the antitumor polyketide elloramycin by Streptomyces olivaceus. Characterization of three methyltransferase genes. J Biol Chem 276:18765-74 (2001) PMID:11376004
